Organism: Fragaria ananassa (Strawberry) (Fragaria chiloensis x Fragaria virginiana)

Member: D-galacturonate reductase, gene GALUR, UniProt O49133, EC 1.1.1.365
  L-galactonate + NADP(+) = aldehydo-D-galacturonate + NADPH + H(+) [RHEA:26345] PMID:12524550

Pathway: L-ascorbate biosynthesis (cofactor biosynthesis) in Fragaria ananassa (Strawberry) (Fragaria chiloensis x Fragaria virginiana).
